Taletrectinib (USAN/INN)
KEGG drug D12363

## Properties
Formula: C23H24FN5O
Exact mass: 405.1965
Mol weight: 405.47

## Efficacy
Antineoplastic, Tyrosine kinase inhibitor

## Targets
ROS1
NTRK

## Pathways of the targets
PI3K-Akt signaling pathway (hsa04151)
Neurotrophin signaling pathway (hsa04722)
Pathways in cancer (hsa05200)

## Metabolism
Enzyme: CYP3A; CYP2C8, CYP2C9

## Class
Antineoplastic
DG01918  Tyrosine kinase inhibitor
Metabolizing enzyme substrate
DG02918  CYP2C8 substrate
DG01642  CYP2C9 substrate
DG01633  CYP3A/CYP3A4 substrate

## Classification
Drug groups > Antineoplastic > DG01918  Tyrosine kinase inhibitor > DG03226  Taletrectinib
Drug groups > Metabolizing enzyme substrate > DG02918  CYP2C8 substrate > DG03226  Taletrectinib
Drug groups > Metabolizing enzyme substrate > DG01642  CYP2C9 substrate > DG03226  Taletrectinib
Drug groups > Metabolizing enzyme substrate > DG01633  CYP3A/CYP3A4 substrate > DG03226  Taletrectinib
Target-based classification of drugs > Protein kinases > Receptor tyrosine kinases (RTK) > INSR family > ROS1
Target-based classification of drugs > Protein kinases > Receptor tyrosine kinases (RTK) > TRK family > NTRK
Drug metabolizing enzymes and transporters [br08309.html] > Drug metabolizing enzymes

## Comment
Chemical structure group: DG03226
Product (DG03226): D12364<JP/US>

## Cross-references
CAS: 1505514-27-1
PubChem: 497620776
